TPP regulon
Pseudomonas aeruginosa PAO1, RegPrecise 3

Biological process: Thiamine biosynthesis
Effector: Thiamine pyrophosphate
Regulator family: RF00059
Regulog: TPP - Pseudomonadaceae
Regulator type: RNA regulatory element
Size: 1 genes in 1 operons
Method: comparative genomics reconstruction; positions are relative to the first gene's start codon

Regulated operons:
Operon thiC
  Element: GGGGTTCTTGTCGGG... at -227 (score 62.5)
  thiC (PA4973): Thiamin biosynthesis protein ThiC
